# T-box(Ala) regulon

Organism: Oceanobacillus iheyensis HTE831
Source: RegPrecise 3
Regulator type: RNA regulatory element
Size: 1 genes in 1 operons
Method: comparative genomics reconstruction; positions are relative to the first gene's start codon

Regulated operons:
- alaS. Element: ACTAATCACGTAGAA... at -264 (score 97.6). Genes: alaS (OB2009): Alanyl-tRNA synthetase (EC 6.1.1.7).

Biological process: Amino acid metabolism
Effector: Ala-tRNA
Regulator family: RF00230
Regulog: T-box(Ala) - Bacillales
